A KEGG ortholog group

[Functional classification]
KEGG Orthology (KO) > Not Included in Pathway or Brite > Unclassified: genetic information processing > Replication and repair

This ortholog is putative transposase.
KEGG ortholog K07492

[Genes in model organisms]
Mycobacterium tuberculosis H37Rv: Rv1041c, Rv1042c, Rv1149

[Cross-references]
COG: COG3293
